A biochemical reaction

## Equation
UDP-glucose + Ferulate <=> 1-O-Feruloyl-beta-D-glucose + UDP

## Compounds
UDP (C00015, C9H14N2O12P2)
UDP-glucose (C00029, C15H24N2O17P2)
Ferulate (C01494, C10H10O4)
1-O-Feruloyl-beta-D-glucose (C17759, C16H20O9)

## Substrate-product pairs
UDP / UDP-glucose (RC00005)
Ferulate / 1-O-Feruloyl-beta-D-glucose (RC00523)

This reaction is UDP-glucose:ferulate D-glucosyltransferase.
KEGG reaction R08839

## Enzymes
sinapate 1-glucosyltransferase (EC 2.4.1.120)
hydroxycinnamate 4-beta-glucosyltransferase (EC 2.4.1.126)

## Comment
ec 2.4.1.120 forms only glucose esters
ec 2.4.1.126 forms a mixture of glucose esters and 4-glucosides

## Cross-references
RHEA: 57471
